Compound: Dichloromethane
KEGG compound C02271
Also called: Methylene chloride; Methylene dichloride

[Properties]
Formula: CH2Cl2
Exact mass: 83.9534
Mol weight: 84.93

[Reactions]
Dichloromethane + H2O <=> Formaldehyde + 2 Hydrochloric acid (R00603, EC 4.5.1.3)

[Pathways]
Chloroalkane and chloroalkene degradation (map00625)
Microbial metabolism in diverse environments (map01120)

[Comment]
Same as: D02330

[Cross-references]
CAS: 75-09-2
PubChem: 5331
ChEBI: 15767
J-GLOBAL: J2.389B
